KCNJ15 (potassium inwardly-rectifying channel, subfamily J, member 15)
Signalling relations curated in SPIKE. Organism: Homo sapiens.

- Interacts with: IL16 (IP) [PMID 16189514]